Ligand: Rtn1
Organism: Mus musculus
Protein name: Reticulon-1

Receptors in cell-cell communication lists:
1. NONE: listed by Yuzwa 2016